Triton X-100
KEGG compound C11623
Also called: alpha-(4-(1,1,3,3-Tetramethylbutyl)phenyl)-omega-hydroxypoly(oxy-1,2-ethanediyl)

Properties
Formula: C14H22O(C2H4O)n

Comment
Same as: D05229

Cross-references
CAS: 9002-93-1
PubChem: 13788
NIKKAJI: J2.523.316F
